MNXR156869: Exchange of LeuAlaArg

Reaction: Leucyl-Alanyl-Arginine [side 1] = Leucyl-Alanyl-Arginine [side 2]
Mass and charge balanced. Transport between compartments.
Compounds:
- Leucyl-Alanyl-Arginine (MNXM744763; biggM:leualaarg), C15H31N6O4, charge 1, SMILES CC(C)C[C@@H](N)C(=O)N[C@@H](C)C(=O)N[C@H](CCCNC(N)=[NH2+])C(=O)O

The same reaction in each source database:
- BiGG EX_leualaarg_e (Exchange of LeuAlaArg): Leucyl-Alanyl-Arginine [model boundary] = Leucyl-Alanyl-Arginine [extracellular]
